Organism: Homo sapiens

Ligands in cell-cell communication lists:
JAML (Junctional adhesion molecule-like): listed by Baccin 2019 (via LIANA), ConnectomeDB2025, ICELLNET v2, LIANA consensus, NicheNet v2, connectomeDB2020; Chemokine: CX3C; plasma membrane ligand; PMID 15800062
[this receptor] (Coxsackievirus and adenovirus receptor): listed by ConnectomeDB2025, connectomeDB2020; plasma membrane ligand; inferred from the human pair; PMID 10814828
KLRA1P: listed by NicheNet v2

Receptor: CXADR
Protein name: Coxsackievirus and adenovirus receptor